A compound

## Properties
  Formula: C16H24N2O14P2
  Exact mass: 530.0703
  Mol weight: 530.31

## Reactions
  this compound <=> dTDP-4-oxo-2,6-dideoxy-L-mannose (R06433, EC 5.1.3.-)
  S-Adenosyl-L-methionine + this compound <=> S-Adenosyl-L-homocysteine + dTDP-3-methyl-4-oxo-2,6-dideoxy-D-glucose (R08933, EC 2.1.1.-)
  dTDP-3,4-dioxo-2,6-dideoxy-D-glucose + NADPH + H+ <=> this compound + NADP+ (R11051, EC 1.1.1.-)
  this compound <=> dTDP-4-deoxy-4-thio-alpha-D-digitoxose (R11470)

## Pathways
  Polyketide sugar unit biosynthesis (map00523)
  Metabolic pathways (map01100)
  Biosynthesis of secondary metabolites (map01110)
  Biosynthesis of nucleotide sugars (map01250)

## Modules
  dTDP-L-mycarose biosynthesis (M00798)
  dTDP-L-oleandrose biosynthesis (M00799)

The compound described above: dTDP-4-oxo-2,6-dideoxy-D-allose
KEGG compound C11928
Also called: dTDP-4-keto-2,6-dideoxy-D-allose; dTDP-4-dehydro-2,6-dideoxy-alpha-D-allose

## Cross-references
  PubChem: 14089
  ChEBI: 29722
  J-GLOBAL: J1.179.583H
